The ATP-binding Cassette (ABC) Superfamily (TC 3.A.1) (part 19 of 20)
============================================================

Transporter Classification Database family. Class 3: Primary Active Transporters; subclass 3.A: P-P-bond-hydrolysis-driven transporters. Superfamily: AAA-ATPase Superfamily. 1075 transport systems.

3.A.1.207.10  Putative ABC3 transporter of 1365 aas (ABC membrane protein of 10 TMSs; KAF2072454); plus an ABC3-type ATPase of 445 aas; KAF2077445). It is not known that these two proteins function together, but they both cluster with ABC3 transporter constituents.
Example: ABC3-type exporter of Polysphondylium violaceum [Eukaryota, Evosea]
Proteins: KAF2072454 - KAF2072454.1 hypothetical protein CYY_006230 - Polysphondylium violaceum - 11 TMS; KAF2077445 - KAF2077445.1 hypothetical protein CYY_001218 - Polysphondylium violaceum - 2 TMS

3.A.1.207.11  Putative ABC3-type exporter. The FtsX membrane constituents is of similar sequence to other eukaryotic ABC3 membrane proteins, but a gene encoding an ATPase is not present in the same vacinity of the genome.
Example: FtsX proteins of Piromyces finnis [Eukaryota, Fungi]
Protein: ORX42056 - ORX42056.1 FtsX-domain-containing protein - Piromyces finnis - 10 TMS

3.A.1.207.12  DUF214 protein of 1638 aas with a long (~500 aas) hydrophilic domain preceding the DUF214 (integral membrane domain of 10 TMSs). An ABC3-type ATPase from the same organism is included under this TC#, but it is not established that this is the ATPase that functions with this ABC3 membrane protein.
Example: DUF214 protein + ATPase of Streblomastix strix [Eukaryota, Preaxostyla]
Proteins: KAA6398346 - KAA6398346.1 putative DUF214 family protein - Streblomastix strix - 11 TMS; KAA6397578 - KAA6397578.1 ABC transporter ATP-binding protein - Streblomastix strix

3.A.1.207.13  Uncharacterized protein of 1062 aas and 10 TMSs.
Example: UP of Stylonychia lemnae [Eukaryota, Ciliophora]
Protein: CDW85019 - CDW85019.1 family protein - Stylonychia lemnae - 10 TMS

3.A.1.207.14  FtsX domain-containing protein of 2826 aas and 11 TMSs. The N-terminal domain is the FtsX domain with 10 TMSs, the middle domain is a member of the mechanosensitive Ca2+ Channel (MCA) family (TC# 1.A.87), and the smallere C-terminal domain is a member of the Basigin family (TC# 8.A.23). It is encoded by a gene that is adjacent to a gene enciding a protein of 638 aas and one or two TMSs at the N-terminus and one TMS at the C-terminus that could be an auxiliary protein (acc# PRP88019). The organism encodes two ABC3-type ATPases, either of which could be the energizer for this efflux transporter. Their acc #s are PRP76045 and PRP78455.
Example: FtsX domain protein of Planoprotostelium fungivorum [Eukaryota, Evosea]
Proteins: PRP88020 - PRP88020.1 FtsX domain-containing protein - Planoprotostelium fungivorum - 10 TMS; PRP88019 - PRP88019.1 hypothetical protein PROFUN_04447 - Planoprotostelium fungivorum - 3 TMS; PRP76045 - PRP76045.1 hypothetical protein PROFUN_01761 - Planoprotostelium fungivorum - 1 TMS; PRP78455 - PRP78455.1 hypothetical protein PROFUN_13688 - Planoprotostelium fungivorum - 1 TMS

3.A.1.207.15  FtsX-type transporter of 1235 aas and 10 TMSs. The adjacent gene incodes and adaptor protein (MU1 adaptin; acc # CDW78452) that plays a role in protein sorting in the late-Golgi/trans-Golgi network (TGN) and/or endosomes (see family 9.B.278).
Example: Dębska et al., 2011 [Eukaryota, Ciliophora, FtsX protein of Stylonychia lemnae, 3.A.1.208: The Drug Conjugate Transporter (DCT) Family (ABCC) (Dębska et al., 2011)]
Protein: CDW78453 - CDW78453.1 family protein - Stylonychia lemnae - 10 TMS

Subfamily 3.A.1.208: The Drug Conjugate Transporter (DCT) Family (ABCC)

3.A.1.208.1  Multi-drug resistance-associated protein, MRP1-like protein (MLP1 or MRP1) (Exporter of leukotrienes, glutathione and cysteinyl conjugates of organic anions, drugs, unmodified hydrophobic xenobiotics and hydrophilic conjugated endobiotics). Vincristine and glutathione are co-transported. MRP1 catalyzes export of glutathione during apoptosis (Hammond et al., 2007). Also transports reduced folates as well as mono-, di- and tri-glutamate derivatives of folic acid and methotrexate (Assaraf et al., 2006).AnimalsMRP1 of Rattus norvegicus (O88269)
Substrates: glutathione, folic acid, methotrexate, vincristine, leukotriene, drug
Protein: Abcc6 (O88269) - ATP-binding cassette sub-family C member 6 - Rattus norvegicus (Rat) - 14 TMS - Membrane / Multi-pass membrane protein
PMIDs: 9614210, 10692506
Pfam: PF00664, PF00005

3.A.1.208.2  Hepatic canalicular conjugate exporter (the Dubin-Johnson Syndrome protein) (transports bilirubin glucuronides; E2 17 β glucuronide, dianionic bile salts such as taurocholate, taurochenodeoxycholate sulfate and taurolithocholate sulfate; reduced glutathione; glutathione conjugates; cysteinyl leukotrienes; arsenic-glutathione complexes and glutathione disulfide; also exports anthracyclines, epipodophyllotosine, Vinca alkaloids, cisplatin, methotrexate, and the protease inhibitor, lopinavir) (also called ABCC2) AnimalscMRP (MRP2; cMOAT) of Homo sapiens (Q92887)
Substrates: glutathione, lopinavir, methotrexate, taurocholic acid, taurolithocholic acid sulfate, mono(glucosyluronic acid)bilirubin, etoposide, olmesartan, alkaloid, anthracycline
Protein: ABCC2 (Q92887) - ATP-binding cassette sub-family C member 2 - Homo sapiens (Human) - 16 TMS - Membrane / Multi-pass membrane protein
OMIM: 237500, 601107
PMIDs: 8797578, 8662992, 10464142, 15164054, 15489334, 11076395, 11500505, 18691976, 18669648, 9425227, 10053008, 11093739, 11477083, 11266082
Pfam: PF00664, PF00005

3.A.1.208.3  Oligomycin-resistance protein YOR1 in plasma membrane (confers resistance to oligomycin, rhodamine B, tetracycline, verapamil, eosin Y and ethidium bromide; Grigoras et al., 2007)).YeastYOR1 of Saccharomyces cerevisiae (P53049)
Substrates: ethidium bromide, eosin YS dye, lissamine rhodamine, verapamil, tetracycline, oligomycin
Protein: YOR1 (P53049) - Oligomycin resistance ATP-dependent permease YOR1 - Saccharomyces cerevisiae (strain ATCC 204508 / S288c) (Baker's yeast) - 12 TMS - Membrane / Multi-pass membrane protein
PMIDs: 8524254, 9090054, 9169869, 12529331, 14562106, 15665377, 16847258, 17330950, 17287358, 18407956
Pfam: PF00664, PF00005

3.A.1.208.4  SUR1 sulfonylurea receptor; subunit and regulator of α-cell ATP-sensitive K+ channel (TC #1.A.2); determines ATP sensitivity; no inherent transport function known; associated with persistent hyperinsulinemic hypoglycemia of infancy due to focal adenomatous hyperplasia (also called ABCC8). Gain-of-function mutations in the genes encoding the ATP-sensitive potassium (K(ATP)) channel subunits Kir6.2 (KCNJ11) and SUR1 (ABCC8) cause neonatal diabetes mellitus. Because mutant channels are inhibited less strongly by MgATP, this increases K(ATP) currents in pancreatic beta cells, thus reducing insulin secretion and producing diabetes (de Wet et al., 2007).AnimalsSUR1 of Homo sapiens (Q09428)
Protein: ABCC8 (Q09428) - ATP-binding cassette sub-family C member 8 - Homo sapiens (Human) - 17 TMS - Membrane / Multi-pass membrane protein
Structures: 6C3O, 6C3P
OMIM: 240800, 256450, 600509, 602485, 606176, 610374
PMIDs: 16554811, 7716548, 10506167, 10204114, 10338089, 8751851, 8635661, 8923011, 8650576, 9519757, 9568693, 9648840, 9618169, 9769320, 10334322, 10447255, 10202168, 10615958, 11018078, 11226335, 11867634, 12364426, 12941782, 15356046, 15579781, 15807877, 15562009, 16613899, 16429405, 16357843, 16885549, 17213273
Pfam: PF00664, PF00005

3.A.1.208.5  Vacuolar multidrug resistance efflux pump, AtMRP2 (catalyzes vacuolar uptake of glutathione conjugates (i.e., 2,4-dinitrophenyl-GS), glucuronide conjugates (i.e., 17 β-estradiol 17(β-D-glucuronide), and reduced glutathione). Also exports the herbicide, 1-chloro-2, 4-dinitrobenzene, and chlorophyll degradation catabolites (Frelet-Barrand et al., 2008).PlantsAtMRP2 of Arabidopsis thaliana (O64590)
Substrates: red chlorophyll catabolite(2-), glutathione, glutathione conjugate, 17beta-estradiol, 1-chloro-2,4-dinitrobenzene, drug
Protein: ABCC2 (Q42093) - ABC transporter C family member 2 - Arabidopsis thaliana (Mouse-ear cress) - 15 TMS - Vacuole membrane / Multi-pass membrane protein
PMIDs: 9528668, 9490749, 10617197, 9271206, 11115509, 11346655, 11855639, 12430019, 15133126, 18299247
Pfam: PF00664, PF00005

3.A.1.208.6  Metal-thiol conjugate exporter, PgpA; glutathione and trypanothione conjugates are exported; confers arsenite and antimonite resistance (trypanothione is glutathione-spermidine). ProtozoaPgpA of Leishmania tarentolae (P21441)
Substrates: arsenite(3-), antimonite, glutathione conjugate
Protein: PGPA (P21441) - Multidrug resistance protein - Leishmania tarentolae (Sauroleishmania tarentolae) - 11 TMS - Membrane / Multi-pass membrane protein
PMIDs: 1969794
Pfam: PF00664, PF00005, PF01302

3.A.1.208.7  MRP4 (exporter of cyclic nucleotides (cAMP, cGMP)and other nucleotide analogues), purine analogues, methotrexate, bile acids, prostaglandins E1 and E2, reduced folates, 9(2-phosphonylmethyoxyethyl)adenine, leukotrienes, estradiol 17-β-D-glucuronide) and drug sulfate conjugates (inhibited by nonsteroidal antiinflammatory drugs (Reid et al., 2003; Rius et al., 2008)). When overexpressed, it can lower the intracellular concentration of nucleoside/nucleotide analogs, such as the antiviral compounds PMEA (9-(2-phosphonylmethoxyethyl)adenine) or ganciclovir, and of anticancer nucleobase analogs, such as 6-mercaptopurine, after their conversion into the respective nucleotides. MRP4 interacts directly with CFTR (3.A.1.202.1) to control Cl- secretion (Li et al., 2007). Thus, MRP4 is a broad specificity organic anion exporter (Ritter et al., 2005).
Example: MRP4 (MOAT-B) of Homo sapiens (O15439) [Animals]
Substrates: methotrexate, cyclic nucleotide, dinucleotide analogue, prostaglandin E2, prostaglandin E1, leukotriene, bile acid
Protein: ABCC4 (O15439) - ATP-binding cassette sub-family C member 4 - Homo sapiens (Human) - 10 TMS - Membrane / Multi-pass membrane protein
OMIM: 605250
PMIDs: 9661885, 12105214, 15057823, 9270026, 17081983, 18669648, 19690332, 18300232
Pfam: PF00664, PF00005

3.A.1.208.8  Drug resistance pump; ABCC1 (MRP1), exports chemotherapeutic agents, organic anions such as leukotriene C4 (LTC4), 17-β-estradiol 17-β-D-glucuronide, glucuronide-X (E217βG, etoposide-glucuronide), estrone-3-sulfate, folic acid and methotrexate, arsenic triglutathione, arsenic and antimonial oxyanians, glutathione (GSH), GSSG, glutathione conjugates (GSH-X; LTC4, DNP-SG, EA-SG, NEH-SG), sulfate-X (E1S, DHEAS), HIV protease inhibitors, anthracyclines, epipodophyllotoxins, and Vinca alkaloids. Changing charged residues in TMS6 (K332, H335 and D336) gave rise to specific changes in specificity (Chen et al., 2006; Haimeur et al., 2002; Leslie et al., 2004)
Example: MRP1 of Homo sapiens (P33527) [Animals]
Substrates: mercury(2+), arsenate(3-), arsenite(3-), glutathione, glutathione conjugate, folic acid, methotrexate, estrone 3-sulfate, leukotriene C4, cobalamin, mechlorethamine, bis(2-chloroethyl) sulfide, antimony(0)
Protein: ABCC1 (P33527) - ATP-binding cassette sub-family C member 1 - Homo sapiens (Human) - 17 TMS - Cell membrane / Multi-pass membrane protein
Structures: 2CBZ, 4C3Z
OMIM: 158343
PMIDs: 1360704, 8098549, 9344662, 15616553, 10493829, 9295302, 9334225, 9485377, 10064732, 11114332, 11469806, 11278867, 11278596, 15208328, 15260484, 16230346, 18691976, 19413330, 19369195, 19690332, 16697012, 10835642, 10811882, 11721885, 11139250, 11266082, 18987736
Pfam: PF00664, PF00005

3.A.1.208.9  Canicular multispecific organic anion transporter, MRP3 (also called ABCC3) (most similar in sequence to MRP2). MRP3 exports epipodophyllotoxins, etoposide and teniposide, estradiol 17-β-D-glucuronide, leukotriene C4, dinitrophenyl S-glutathione, epoposide glucuronide, methotrexate, bilirubin-glucuronides, bile acids, GSH-X (LTC4, DNP-SG) and sulfate-X (taurolithocholate-3-sulfate).AnimalsMRP3 of Homo sapiens (O15438)
Substrates: methotrexate, leukotriene C4, bile acid, 4'-demethylepipodophyllotoxin, etoposide, teniposide, steroid hormone
Protein: ABCC3 (O15438) - ATP-binding cassette sub-family C member 3 - Homo sapiens (Human) - 17 TMS - Membrane / Multi-pass membrane protein
OMIM: 604323
PMIDs: 9813153, 9738950, 9827529, 9889399, 10094960, 16625196, 15489334, 9270026, 14759258
Pfam: PF00664, PF00005

3.A.1.208.10  Multidrug (anthracycline) resistance organic anion efflux pump (ABC-C6; MRP6; MOAT-E - the pseudoxanthoma elasticum disease protein) exports glutathione conjugates including lencotriene C4, DNP, and N-ethylmaleimide S-glutathione; also exports anthracyclines, epipodophyllotoxins, cisplatin, and probably exports probenecid, benzbromarone and indomethacin. AnimalsABCC6 (MRP6) of Homo sapiens (O95255)
Protein: ABCC6 (O95255) - ATP-binding cassette sub-family C member 6 - Homo sapiens (Human) - 14 TMS - Membrane / Multi-pass membrane protein
Structures: 6BZR, 6BZS, 6NLO, 6P7F
OMIM: 177850, 264800, 603234
PMIDs: 9892204, 15616553, 10493829, 10424734, 11880368, 11427982, 12901863, 17924679, 19413330, 10913334, 11058917, 10954200, 10835642, 10811882, 11536079, 11702217, 11776382, 18987736
Pfam: PF00664, PF00005

3.A.1.208.11  Vacuolar metal resistance and drug detoxification protein, yeast cadmium factor (YCF1); transports cadmium-glutathione conjugates, glutathione S-conjugated leucotriene C4, organic glutathione S-conjugates, unconjugated bilirubin and reduced glutathioneYeastYCF1 of Saccharomyces cerevisiae (P39109)
Substrates: metal cation, selenodiglutathione(2-), arsenite(3-), glutathione, diazaborine derivative, drug
Protein: YCF1 (P39109) - Metal resistance protein YCF1 - Saccharomyces cerevisiae (strain ATCC 204508 / S288c) (Baker's yeast) - 14 TMS - Vacuole membrane / Multi-pass membrane protein
PMIDs: 7521334, 9169867, 8626454, 10790694, 14562106, 12872131, 15665377, 16847258, 17330950, 17287358, 17563356, 18407956
Pfam: PF00664, PF00005

3.A.1.208.12  Bile acid transporter, BAT1 (in vacuoles)YeastBAT1 of Saccharomyces cerevisiae (P32386)
Substrates: bile acid
Protein: YBT1 (P32386) - ATP-dependent bile acid permease - Saccharomyces cerevisiae (strain ATCC 204508 / S288c) (Baker's yeast) - 17 TMS - Membrane / Multi-pass membrane protein
PMIDs: 9169871, 8139928, 9182565, 11875433, 14562106, 15665377, 17330950, 17563356, 18407956
Pfam: PF00664, PF00005

3.A.1.208.13  Cyclic nucleotide (cAMP and cGMP) efflux pump, MRP8 (ABCC11); also exports other nucleoside and nucleotide analogues, and confers resistance to fluoropyrimidines and the anti-AIDS drug, 2',3'-dideoxycytidine (Guo et al., 2003). Human earwax consists of wet and dry types. Dry earwax is frequent in East Asians, whereas wet earwax is common in other populations. A SNP, 538G --> A (rs17822931), in the ABCC11 gene is responsible for determination of earwax type. Cells with allele A show a lower excretory activity for cGMP than those with allele G. The 538G --> A SNP is the first example of DNA polymorphism determining a visible genetic trait (Yoshiura et al., 2006).
Example: MRP8 (ABCC11) of Homo sapiens (Q9BX80) [Animals]
Substrates: cyclic nucleotide, dinucleotide analogue, coenzyme Q10, zalcitabine, nucleoside analogue
Protein: ABCC11 (Q96J66) - ATP-binding cassette sub-family C member 11 - Homo sapiens (Human) - 12 TMS - Membrane / Multi-pass membrane protein
OMIM: 117800, 607040
PMIDs: 11483364, 11688999, 11591886, 12764137, 15537867, 16444273
Pfam: PF00664, PF00005

3.A.1.208.14  The vacuole (tonoplast) ZmMrp3 anthocyanin pigment transporter (ABCF) (Goodman et al., 2004)PlantsZmMrp3 of Zea mays ZmMrp3 (MC-MC) (Q6J0P5)
Substrates: anthocyanin cation, biological pigment
Protein: Q6J0P5 - Multidrug-resistance associated protein 3; ZmMrp3 - Zea mays (Maize) - 12 TMS - Membrane / Multi-pass membrane protein
PMIDs: 15208386
Pfam: PF00664, PF00005

3.A.1.208.15  The general organic anion exporter, MRP5 (MOATC). It exports cyclic AMP, cyclic GMP, 5'-FUMP, glutathione and glutathione conjugates and antimonial tartrate). Also transports reduced folates as well as mono-, di- and tri-glutamate derivatives of folic acid and methotrexate (Assaraf et al., 2006). When overexpressed, it can lower the intracellular concentration of nucleoside/nucleotide analogs, such as the antiviral compounds PMEA (9-(2-phosphonylmethoxyethyl)adenine) or ganciclovir, and of anticancer nucleobase analogs, such as 6-mercaptopurine, after their conversion into the respective nucleotides (Ritter et al., 2005).AnimalsMRP5 of Homo sapiens (O15440)
Substrates: glutathione conjugate, folic acid, methotrexate, 3',5'-cyclic GMP, 3',5'-cyclic AMP, dinucleotide analogue, adefovir, ganciclovir, mercaptopurine, nucleoside analogue, antiviral agent, antineoplastic agent
Protein: ABCC5 (O15440) - ATP-binding cassette sub-family C member 5 - Homo sapiens (Human) - 14 TMS - Membrane / Multi-pass membrane protein
OMIM: 605251
PMIDs: 9827529, 10438534, 10721709, 10840050, 15489334, 9325169, 9270026, 18669648
Pfam: PF00664, PF00005

3.A.1.208.16  The vacuolar Abc2p (SPAC3F10.11c) transporter for xenobiotics, glutathione S-conjugates and monochlorobimane (Iwaki et al., 2006)YeastAbc2p of Schizosaccharomyces pombe (MCMC; 1478 aas) (Q10185)
Substrates: xenobiotic
Protein: abc2 (Q10185) - ATP-binding cassette transporter abc2 - Schizosaccharomyces pombe (strain 972 / ATCC 24843) (Fission yeast) - 16 TMS - Vacuole membrane / Multi-pass membrane protein
PMIDs: 11859360, 16849797, 18257517
Pfam: PF00664, PF00005

3.A.1.208.17  The vacuolar glutathione-conjugate and chlorophyll catabolite transporter, MRP3 (Tommasini et al., 1998)PlantsMRP3 of Arabidopsis thaliana (Q9LK64)
Substrates: cadmium(2+), red chlorophyll catabolite(2-), anthocyanin cation, glutathione conjugate, dinitrophenol, herbicide
Protein: ABCC3 (Q9LK64) - ABC transporter C family member 3 - Arabidopsis thaliana (Mouse-ear cress) - 17 TMS - Membrane / Multi-pass membrane protein
PMIDs: 9271206, 10907853, 9671034, 9681016, 11346655, 11855639, 12430019, 18299247
Pfam: PF00664, PF00005

3.A.1.208.18  Vacuolar glutathione conjugate, glutathione exporter; mediates cadmium detoxification and ade2 pigmentation in vivo (Sharma et al., 2002). (Most similar to Ycf1 of S. cerevisiae (TC# 3.A.1.208.11; 41% identity))PlantsBpt1 of Saccharomyces cerevisiae (P14772)
Substrates: cadmium(2+), glutathione, glutathione conjugate, biological pigment
Protein: BPT1 (P14772) - Bile pigment transporter 1 - Saccharomyces cerevisiae (strain ATCC 204508 / S288c) (Baker's yeast) - 17 TMS - Vacuole membrane / Multi-pass membrane protein
PMIDs: 8810043, 9046100, 9169871, 2545538, 10790694, 12044871, 15665377, 16847258, 17330950, 17287358, 17563356, 18407956
Pfam: PF00664, PF00005

3.A.1.208.19  Mussel ABCC/MRP-like transporter, MdlB (1498aas). Transports verapamil, pentachlorphenol, vinblastine, trifluoperazine, emetine, quinidine, forskolin, cyclosporin, and PSC833 compounds that block efflux of fluorescent dye substrates from the gills (Luckenbach and Epel, 2008).
Example: ABCC-like transporter of Mytilus californianus (ABS83557) [Eukaryotes]
Substrates: hydrogencarbonate
Protein: A8I268 - ABC transporter - Chlamydomonas reinhardtii - 10 TMS - Membrane / Multi-pass membrane protein
PMIDs: 17932292
Pfam: PF00664, PF00005

3.A.1.208.20  The possible HCO3- transporter, HLA3 (Duanmu et al., 2009).
Example: HLA3 of Chlamydomonas reinhardtii (A8I268) [Algae]
Substrates: cadmium(2+), mercury(2+), organic anion, glutathione conjugate, folic acid, methotrexate, Isobutylshikonin, antifolate
Protein: ABCC1 (Q9C8G9) - ABC transporter C family member 1 - Arabidopsis thaliana (Mouse-ear cress) - 15 TMS - Vacuole membrane / Multi-pass membrane protein
PMIDs: 9223346, 11130712, 14593172, 9271206, 9671034, 9490749, 11346655, 11855639, 12430019, 15133126, 15215502, 14760709, 18299247
Pfam: PF00664, PF00005

3.A.1.208.21  The vacuolar MRP1 (sequesters in the vacuole glutathione conjugates, folate mono-glutamates (pteroyl-1-glutamate) and antifolates (methotrexate); (Raichaudhuri et al. 2009) (86% identical to MRP2 (3.A.1.208.5))
Example: MRP1 of Arabidopsis thaliana (Q9C8G9) [Plants]
Substrates: organic anion, myo-inositol hexakisphosphate, myo-inositol hexakisphosphate
Protein: ABCC5 (Q7GB25) - ABC transporter C family member 5 - Arabidopsis thaliana (Mouse-ear cress) - 17 TMS - Membrane / Multi-pass membrane protein
PMIDs: 11130712, 11296221, 11346655, 11855639, 12430019, 12943546, 14684837, 18299247
Pfam: PF00664, PF00005

3.A.1.208.22  The thale cress protein ATMRP5 (ATABCC5), a high-affinity inositol hexakisphosphate transporter; involved in guard cell signaling and phytate storage (Nagy et al., 2009).
Example: MRP5/ABCC5 of Arabidopsis thaliana (Q7GB25) [Plants]
Substrates: xenobiotic
Protein: B2WTI0 - ABCC/MRP-like protein - Mytilus californianus (California mussel) - 14 TMS
PMIDs: 18401003
Pfam: PF00664, PF00005

3.A.1.208.23  The Sur2B (ABCC9) sulfonylurea receptor. The amino-terminal transmembrane domain of Sur2B binds Kir6.2 (Winkler et al., 2011). Dominant missense mutations in ABCC9, promoting open channel formation, cause Cantú syndrome (Harakalova et al., 2012; van Bon et al., 2012). This protein is part of an ATP-dependent potassium (K(ATP)) channel that couples the metabolic state of a cell with its electrical activity.
Example: Sur2B of Homo sapiens (O60706) [Animals]
Protein: ABCC9 (O60706) - ATP-binding cassette sub-family C member 9 - Homo sapiens (Human) - 19 TMS - Membrane / Multi-pass membrane protein
PMIDs: 9457174, 16541075, 15034580, 17245405
Pfam: PF00664, PF00005

3.A.1.208.24  Similar to MRP4 of man (TC#3.A.1.208.7). A single amino acid mutation causes resistance to Bt toxin Cry1Ab in the silkworm, Bombyx mori (Atsumi et al., 2012). 83% identical to 3.A.1.208.6.
Example: MRP4-like ABC transporter of Bombyx mori (G1UHW7) [Insects]
Protein: G1UHW7 - ABC transporter - Bombyx mori (Silk moth) - 11 TMS
Pfam: PF00664, PF00005

3.A.1.208.25  The ABC-thiol (cysteine; glutathione) exporter, MrpA (Mukherjee et al., 2007). 83% identical to 3.A.1.208.6.
Example: MrpA of Leishmania donovani 3.A.1.209: The MHC Peptide Transporter (TAP) Family (ABCB) [Kinetoplastid protozoans]
Substrates: glutathione, cysteine
Protein: E9BG49 - ABC-thiol transporter - Leishmania donovani (strain BPK282A1) - 9 TMS

3.A.1.208.26  Mrp2 of 2133 aas. Confers resistance to quinolone drugs including chloroquine, mefloquine and quinine (Mok et al. 2013).
Example: Mrp2 of Plasmodium falciparum [Eukaryota, Apicomplexa]
Substrates: glutathione conjugate, chloroquine, mefloquine, diterpene, quinolone, quinine
Protein: A7XLD6 - Multidrug resistance-associated protein 2 - Plasmodium falciparum - 10 TMS

3.A.1.208.27  Multidrug (e.g., ivermectin) exporter, MRP-1 isoform a (Ardelli 2013).
Example: MRP-1 of Ceanorhabditis elegans [Eukaryota, Metazoa]
Substrates: ivermectin, drug
Protein: Q9N2N3 - Protein MRP-1, isoform a - Caenorhabditis elegans - 14 TMS

3.A.1.208.28  Vacuolar iron transporter, Abc3(+) of 1465 aas. Induced by low iron and repressed by high iron. Required for growth in a low iron medium. Probably mobilizes stored vacuolar iron (Pouliot et al. 2010).
Substrates: iron(3+)
Protein: abc3 (Q9P5N0) - Vacuolar heme ABC transmembrane exporter abc3 - Schizosaccharomyces pombe (strain 972 / ATCC 24843) (Fission yeast) - 12 TMS - Vacuole membrane / Multi-pass membrane protein

3.A.1.208.29  Multidrug resistance-associated protein 9, MRP9 of 1359 aas. Also called ABCC12. Expressed in testis, but widely expressed in other tissues at low levels. Isoform 5 is specifically expressed in brain, testis and breast cancer cells.
Example: Eukaryota Metazoa MRP9 or ABCC12 of Homo sapiens
Substrates: drug
Protein: ABCC12 (Q96J65) - ATP-binding cassette sub-family C member 12 - Homo sapiens (Human) - 11 TMS - Membrane / Multi-pass membrane protein

3.A.1.208.30  Eukaryota Metazoa ABCC13 of Macaca mulatta (Rhesus macaque)
Protein: Q7YR74 - ATP-binding cassette transporter 13 - Macaca mulatta (Rhesus macaque) - 8 TMS

3.A.1.208.31  Multidrug resistance-associated protein 7, MRP7 or ABCC10 of 1492 aas. Probably involved in cellular detoxification through lipophilic anion extrusion. Isoform 1 is specifically expressed in spleen; isoform 2 is more widely expressed. The combination of ibrutinib and paclitaxel can effectively antagonize ABCB1- or ABCC10-mediated paclitaxel resistance (Zhang et al. 2017).
Example: Eukaryota Metazoa MRP7 of Homo sapiens
Substrates: ibrutinib, 17beta-estradiol 17-glucosiduronic acid, paclitaxel, leukotriene, grayanotoxane, epothilone B, vinca alkaloid, drug
Protein: ABCC10 (Q5T3U5) - ATP-binding cassette sub-family C member 10 - Homo sapiens (Human) - 17 TMS - Cell membrane / Multi-pass membrane protein

3.A.1.208.32  MRP-like ABC transporter of 1513 aas. Induced by copper, cadmium and oxidative stress (González-Guerrero et al. 2010).
Example: Eukaryota Fungi ABC1 of Rhizophagus irregularis (Arbuscular mycorrhizal fungus) (Glomus intraradices)
Protein: D2WF19 - ATP-binding cassette transporter 1 - Rhizophagus irregularis (Arbuscular mycorrhizal fungus) - 16 TMS

3.A.1.208.33  Multidrug resistance export pump, ABCC or MRP1 of 1822 aas (González-Pons et al. 2009).
Example: Eukaryota Apicomplexa Mrp1 of Plasmodium falciparum
Substrates: glutathione conjugate, drug
Protein: A7XLD3 - MRP - Plasmodium falciparum - 12 TMS

3.A.1.208.34  ABCC13 of 1505 aas. Required for phytic acid accumulation in developing seeds. Phytic acid is the primary storage form of phosphorus in cereal grains and other plant seeds (Xu et al. 2009).
Example: Eukaryota Viridiplantae ABCC13 of Oryza sativa
Protein: ABCC13 (Q10RX7) - ABC transporter C family member 13 - Oryza sativa subsp. japonica (Rice) - 14 TMS - Membrane / Multi-pass membrane protein

3.A.1.208.35  MDR1 (ABCC1) of 1514 aas; 96% identical to the characterized protein of the same length from Rhopalosiphum padi (Bird cherry-oat aphid) (Aphis padi), which exports the insecticides, imidacloprid and chlorpyrifos (Kang et al. 2016).
Example: ABCC1 of Acyrthosiphon pisum (Pea aphid)
Substrates: chlorpyrifos, imidacloprid
Protein: X1WW89 - Uncharacterized protein - Acyrthosiphon pisum (Pea aphid) - 14 TMS

3.A.1.208.36  ABC transporter with two components, one of 551 aas and 6 TMSs and the other of 585 aas and 6 TMSs; both have the M-C domain order.
Example: Bacteria Proteobacteria ABC transporter of Bdellovibrio exovorus
Proteins: M4V9P1 - ABC transporter permease/ATP-binding protein - Bdellovibrio exovorus JSS - 5 TMS; M4VPV1 - Multidrug ABC transporter permease/ATPase - Bdellovibrio exovorus JSS - 5 TMS

3.A.1.208.37  ABC-type multidrug transporter with two fused ATPases and two fused permease domains; of 1228 aas and 12 TMSs.
Example: Bacteria Proteobacteria Possible MDR pump of Bdellovibrio bacteriovorus
Substrates: drug
Protein: BD_RS11795 (Q6MK31) - ABC-type multidrug transporter with fused ATPase and permease domains - Bdellovibrio bacteriovorus (strain ATCC 15356 / DSM 50701 / NCIB 9529 / HD100) - 12 TMS

3.A.1.208.38  ABC transporter, a 2 component system, both proteins with the M-C domain order.
Example: Bacteria Proteobacteria ABC transporter of Bdellovibrio bacteriovorus
Proteins: BD_RS11610 (Q6MK68) - ABC-type multidrug transporter with fused ATPase and permease domains - Bdellovibrio bacteriovorus (strain ATCC 15356 / DSM 50701 / NCIB 9529 / HD100) - 5 TMS; BD_RS11605 (Q6MK69) - ABC-type transporter with fused ATP-binding and permease domain - Bdellovibrio bacteriovorus (strain ATCC 15356 / DSM 50701 / NCIB 9529 / HD100) - 7 TMS

3.A.1.208.39  dMDR of 1548 aas; exports daunorubicin (Chahine et al. 2012).
Example: Eukaryota Metazoa MDR of Drosophila melanogaster (Fruit fly)
Substrates: daunorubicin
Protein: MRP (Q9I7N0) - FI23224p1 - Drosophila melanogaster (Fruit fly) - 17 TMS

3.A.1.208.40  Putative fumonisin (mycotoxin) exporter of 1489 aas and about 16 TMSs, Fum19. Present in an operon with fumonisin biosynthetic enzymes (Proctor et al. 2003).
Example: Fum19 of Gibberella moniliformis (Maize ear and stalk rot fungus) (Fusarium verticillioides)
Substrates: fumonisin
Protein: FUM19 (Q8J2Q1) - ABC transporter FUM19 - Gibberella moniliformis (strain M3125 / FGSC 7600) (Maize ear and stalk rot fungus) (Fusarium verticillioides) - 14 TMS - Cell membrane / Multi-pass membrane protein

3.A.1.208.41  The antifungal agent, EchonocandinB, exporter, EcdL of 1479 aas and 16 TMSs (Bera et al. 2017).
Example: Eukaryota Fungi EcdL of Aspergillus rugulosus
Protein: ecdL (K0E4D9) - ABC transporter ecdL - Aspergillus pachycristata (strain ATCC 58397 / KCTC 6058 / NRRL 11440 / A42355) (Aspergillus nidulans var. roseus) - 15 TMS

3.A.1.208.42  MRP4 ABC anthocyanin/phytic acid efflux porter of 1510 aas and 12 TMSs. It exports anthocyanin in aleurone tissues (). ABC transporter that may affect phytic acid transport and compartmentalization. It function directly or indirectly in removing phytic acid from the cytosol. and is required for phytic acid accumulation in developing seeds. It is expressed most highly in embryos, but also in immature endosperm, germinating seed and vegetative tissues. Silencing expression of this transporter in an embryo-specific manner produced low-phytic-acid, high-Pi transgenic maize seeds that germinate normally (Shi et al. 2007). Phytic acid is the primary storage form of phosphorus in cereal grains and other plant seeds.
Example: Eukaryota Viridiplantae MRP4 of Zea mays
Substrates: anthocyanin cation, myo-inositol hexakisphosphate
Protein: MRP4 (A7KVC2) - ABC transporter C family MRP4 - Zea mays (Maize) - 18 TMS - Membrane / Multi-pass membrane protein

3.A.1.208.43  Arsenate/thioarsentate exporter, MRP12 or ABCC12
Example: Eukaryota Viridiplantae AbcC12 of Arabidopsis thaliana (Mouse-ear cress)
Substrates: arsenate(3-)
Protein: ABCC12 (Q9C8H0) - ABC transporter C family member 12 - Arabidopsis thaliana (Mouse-ear cress) - 17 TMS - Membrane / Multi-pass membrane protein

3.A.1.208.44  Pytate exporter of 1537 aas and 18 TMSs, ABCC5 (Pandey et al. 2018).
Example: Eukaryota Viridiplantae ABCC5 of Glycine max
Substrates: myo-inositol hexakisphosphate
Protein: XP_003554305.1 - PREDICTED: ABC transporter C family member 5 - Glycine max - 16 TMS

3.A.1.208.45  Multidrug resistance pump, MRP1 or ABCC1 of 1515 aas and 17 putative TMSs. The ABCC1 gene is expressed at all larval stages and in at least nine different tissues, particularly in the fifth-instar larvae and Malpighian tubules (Chen et al. 2018). MRP1 (ABCC1) serves as a functional receptor for the insect toxins, Cry1A and Cry2Ab (Chen et al. 2018).
Example: Eukaryota Metazoa ABCC1 of Helicoverpa armigera (Cotton bollworm) (Heliothis armigera)
Protein: ARE31046 - ARE31046.1 ABCC1 protein - Helicoverpa armigera - 14 TMS

3.A.1.208.46  ABCC1 of 1622 aas and 17 TMSs in a 5 + 6 + 6 arrangement with an N-terminal transmembrane domain of 5 TMSs. The domain order is N - MCMC. Transports xenobiotics (Lefèvre and Boutry 2018).
Example: Eukaryota Viridiplantae ABCC1 of Arabidopsis thaliana
Substrates: xenobiotic

3.A.1.208.47  Vacuolar ABCC1 of 1480 aas and 17 TMSs in a 5 + 6 + 6 TMS arrangement. Transports anthocyanins including anthocyanodin 3-O-glucosides such as malvidin 3-O-glucoside (Francisco et al. 2013; Lefèvre and Boutry 2018). Also transports glutathione (Francisco et al. 2013).
Example: Eukaryota Viridiplantae ABCC1 of Vitis vinifera
Substrates: glutathionate(1-), anthocyanin cation
Protein: ABCC1 (R9QT20) - ABCC subfamily ATP-binding cassette protein - Vitis vinifera (Grape) - 12 TMS

3.A.1.208.48  Multidrug resistance protein, MRP4 or ABCC4, of 1349 aas and 12 TMSs in an M-C-M-C domain order. The non-steroidal anti-inflammatory drug (NSAID) diclofenac, known to cause hyperuricemia and concomitant visceral gout in Gyps vultures may be a result of interference with renal uric acid excretion. Three species of Gyps vultures are on the verge of extinction due to nephrotoxic veterinary diclofenac having entered the food chain, and because the toxicity of different avian species to the NSAIDs like diclofenac varies. MRP4, an organic anion transporter in birds, plays a unique role in unidirectional efflux of urate into the proximal renal tubular lumen for excretion and maintenance of homeostasis. Barik et al. 2019 characterized the MRP4 channel at the molecular level to predict its structural based ligand binding properties in Gallus domesticus (Indian domestic chicken) and Gyps himalayensis (the Himalayan griffon vulture)including point and insertional mutational variants.
Example: Eukaryota Metazoa MDR4 of Gyps himalayensis (vulture) 3.A.1.209: The MHC Peptide Transporter (TAP) Family (ABCB)
Substrates: organic anion, diclofenac, 7,9-dihydro-1H-purine-2,6,8(3H)-trione, drug, non-steroidal anti-inflammatory drug
Protein: AON76441 - AON76441.1 multidrug resistance protein 4 - Gyps himalayensis - 11 TMS

3.A.1.208.49  Multidrug resistance-associated protein, CG4562, MRP5 or DmeI of 1362 aas and 12 TMSs with an order of domains MCMC, where both M domains probably have 6 TMSs. It has been shown to be a heme exporter, but probably has multiple substrates as is true of human MRP5 (Wang et al. 2022). CG4562 is mainly expressed in the gastric caeca and the anterior part of the midgut, suggesting this is the major site of heme absorption. It thus appears that CG4562 is the functional counterpart of mammalian MRP5 (Wang et al. 2022).
Example: Eukaryota Metazoa, Arthropoda CG4562; MRP5; DmeI of Drosophila melanogaster (Fruit fly)
Substrates: ferroheme b
Protein: Mrp5 (Q9VDT3) - Uncharacterized protein, isoform A - Drosophila melanogaster (Fruit fly) - 12 TMS

3.A.1.208.50  ABC transporter C family member 4, ABCC4, of 1495 aas and 17 TMSs in a 5 + 6 (2 + 2 + 2) + 6 (2 + 2 + 2 TMS arrangement (M + M + C + M + C overall domain order). In Crocus sativus, it transports Apocarotenoid; in saffrom stigmas, crocins, it transports a mixture of apocarotenoid glycosides (Demurtas et al. 2020). Apocarotenoids are carotenoid derivatives produced by the nonenzymatic or enzymatic cleavage of carotenoids, followed by different enzymatic modifications. In plants, apocarotenoids play various roles, such as attraction of pollinators and seeds dispersal, defense against pathogens and herbivores, protection against photo-oxidative stresses, stimulation and inhibition of plant growth and regulation of biological processes in the case of phytohormones abscisic acid and strigolactones. While carotenoids are in general plastid-localized metabolites, apocarotenoids can reach different final destinations inside or outside the cell (Demurtas et al. 2020).
Example: Eukaryota Viridiplantae, Streptophyta ABCC4 of Dendrobium catenatum
Substrates: apo carotenoid
Protein: PKU85821.1 - ABC transporter C family member 4 - Dendrobium catenatum - 20 TMS

3.A.1.208.52  Glutathione S-conjugate pump 8, ABCC6; MDR8 with 1466 aas and probably 17 TMSs in a 5 + 6 + 6 TMS arrangement. Haplotypes of CaABCC6 in chickpea are associated with salinity tolerance and leaf necrosis via oxidative stress (Khassanova et al. 2024).
Example: Eukaryota Viridiplantae, Streptophyta ABCC6 of Arabidopsis thaliana
Substrates: glutathione derivative
Protein: ABCC6 (Q8VZZ4) - ABC transporter C family member 6 - Arabidopsis thaliana (Mouse-ear cress) - 15 TMS - Membrane / Multi-pass membrane protein

3.A.1.208.53  ABCC1 tanshinones exporter of 1624 aas with about 17 TMSs in a 5 (residues 30 - 200), + 6 (in a 2 + 2 + 2 TMS arrangement) + 6 (in a 2 + 2 + 2 TMS arrangement). It is a plant tanshinones efflux porter. from the peridermic cells of Salvia miltiorrhiza root (Li et al. 2024).
Example: Eukaryota Viridiplantae, Streptophyta ABCC1 of Salvia miltiorrhiza 3.A.1.209: The MHC Peptide Transporter (TAP) Family (ABCB)
Protein: QVT92270.1 - ABC transporter - Salvia miltiorrhiza - 17 TMS

3.A.1.208.54  ABCC3 of 1348 aas and 12 TMSs in a 2 + 2 + 2 (residues 95 - 380; 285 aas) + 1 + 1 +2 + 2 (residues 745 - 1050 aas; 300 aas). ABCC3 mediates insecticide metabolism and functions as a receptor for Bacillus thuringiensis (Bt) toxins in Plutella xylostella (Zhou et al. 2025).
Example: 3.A.1.209: The MHC Peptide Transporter (TAP) Family (ABCB) [None, Metazoa, Arthropoda, ABCC3 of Plutella xylostella (diamondback moth)]
Substrates: insecticide
Protein: AZL41422.1 - ABCC3 - Plutella xylostella - 11 TMS

Subfamily 3.A.1.209: The MHC Peptide Transporter (TAP) Family (ABCB)

3.A.1.209.1  MHC heterodimeric peptide exporter (TAP) (from cytoplasm to the endoplasmic reticulum) (TAP1=ABCB2; TAP2=ABCB3) (defects in TAP1 or TAP2 cause immunodeficiency) (TAP1/TAP2 is stabilized by tapasin isoforms 1, 2 and 3) (Raghuraman et al., 2002). TAP1 has 10 TMSs, 4 unique N-terminal TMSs and 6 TMSs that form the translocation pore with N- and C-termini in the cytosol (Schrodt et al., 2006). The TAP2 nucleotide binding site appears to be the main catalytic active site driving transport suggesting asymmetry in the transporter (Perria et al., 2006). The TAP complex shows strict coupling between peptide binding and ATP hydrolysis, revealing no basal ATPase activity in the absence of peptides (Herget et al., 2009).
Example: TAP1/TAP2 of Homo sapiens [Animals, yeast]
Substrates: peptide
Proteins: TAP1 (Q03518) - Antigen peptide transporter 1 - Homo sapiens (Human) - 8 TMS - Endoplasmic reticulum membrane / Multi-pass membrane protein; TAP2 (Q03519) - Antigen peptide transporter 2 - Homo sapiens (Human) - 5 TMS - Endoplasmic reticulum membrane / Multi-pass membrane protein
Structures: 1JJ7, 5U1D
OMIM: 170260, 604571, 170261
PMIDs: 2259383, 1453454, 8568858, 14574404, 15489334, 8248212, 2259384, 8168860, 1946428, 8670825, 8955196, 9310490, 9175839, 10074494, 10227971, 11157746, 15488952, 19201886, 11532960, 1570316, 8640228, 11250043, 12878362, 1741401, 8428770, 9916708, 7792761, 9672156, 8162639, 7517574, 9324024, 11294565
Pfam: PF00664, PF00005